# Corynebacterium ulcerans infection
KEGG disease H01051
Category: Bacterial infectious disease

Human infections with toxigenic Corynebacterium ulcerans cause respiratory diphtheria-like illness. It can be fatal in unvaccinated patients and usually occur in adults, who consumed raw milk or had close contact with domestic animals. These C. ulcerans strains produce a diphtheria toxin, which is similar to that of C. diphtheriae, the causative agent of classical diphtheria.

[Pathogens]
Corynebacterium ulcerans
Diphtheria toxin

[Classification]
Human diseases in ICD-11 classification > 01 Certain infectious or parasitic diseases > Other bacterial diseases > 1C17  Diphtheria
Genome-based classification of infectious diseases > Bacterial infections > Infections caused by actinobacteria

[Cross-references]
ICD-11: 1C17.Z
MeSH: D003354

[References]
Dias AA et al. Corynebacterium ulcerans diphtheria: an emerging zoonosis in Brazil and worldwide. Rev Saude Publica 45:1176-91 (2011) doi:10.1590/S0034-89102011000600021
Putong N et al. Diphtheria-like Illness due to Corynebacterium Ulcerans infection. Trop Med Health 39:1-2 (2011) doi:10.2149/tmh.2010-15
Trost E et al. Comparative analysis of two complete Corynebacterium ulcerans genomes and detection of candidate virulence factors. BMC Genomics 12:383 (2011) doi:10.1186/1471-2164-12-383
